Relations of Homo sapiens CLNK in Comparative Toxicogenomics Database, through Pathway Commons

CLNK is affected by 2,3,7,8-tetrachlorodibenzodioxine [PMID 27913140, 32109520]; 4,4'-sulfonyldiphenol [PMID 31601247]; Arsenic [PMID 25304211]; benzo[a]pyrene [PMID 27901495]; bisphenol A [PMID 31601247]; bisphenol F [PMID 31601247]; fulvestrant [PMID 31601247]; methotrexate [PMID 24449571].